MNXR171460: reaction in the MetaNetX namespace

Reaction: N(6),N(6)-dimethyl-L-lysyl(4)-[histone H3] (MNXM1091102) + 2-oxoglutarate (MNXM1368744) + O2 (MNXM735438) = N(6)-methyl-L-lysyl(4)-[histone H3] (MNXM1091105) + formaldehyde (MNXM1364673) + CO2 (MNXM13) + succinate (MNXM25)
Not balanced or not checked.

The same reaction in each source database:
- Rhea 60216: N(6),N(6)-dimethyl-L-lysyl(4)-[histone H3] + 2-oxoglutarate + O2 = N(6)-methyl-L-lysyl(4)-[histone H3] + formaldehyde + succinate + CO2
